Porphyropsin (cpd03516) in ModelSEED biochemistry

formula C20H26R, charge 0, mass 267.0; SMILES *=C/C=C(C)/C=C\C=C(C)\C=C\C1=C(C)C=CCC1(C)C

KEGG C05920

Formed in:
- Retinene 2 <=> Porphyropsin (rxn03417)
- 11-cis-Dehydroretinal <=> Porphyropsin (rxn03418)